Relations of Homo sapiens RIMOC1 in Comparative Toxicogenomics Database, through Pathway Commons
Gene-to-gene relations here were derived automatically, often by joining two papers through a shared chemical. They need not mean that one gene acts on the other.

RIMOC1 has its expression controlled by TP53 [PMID 19946333].
RIMOC1 has its state changed by OGA.
RIMOC1 is affected by Lactic Acid [PMID 30851411]; aflatoxin B1 [PMID 27153756]; benzo[a]pyrene [PMID 27901495]; cisplatin [PMID 27392435]; doxorubicin [PMID 29803840]; enzyme inhibitor [PMID 23301498]; ivermectin [PMID 32959892]; nickel atom [PMID 23195993]; perfluorooctane-1-sulfonic acid [PMID 27153767]; temozolomide [PMID 31758290]; valproic acid [PMID 29154799].